UDP-N-acetylmuramoyl-pentapeptide biosynthesis II (lysine-containing)

Organisms with evidence: Mycobacterium tuberculosis H37Rv, Staphylococcus aureus, Escherichia coli str. K-12 substr. MG1655, Staphylococcus haemolyticus, Thermotoga maritima
Source: MetaCyc

Identifier: PWY-6386
Pathway class: UDP-N-Acetylmuramoyl-Pentapeptide Biosynthesis
Part of: peptidoglycan biosynthesis II (staphylococci); peptidoglycan biosynthesis V (beta-lactam resistance); peptidoglycan biosynthesis IV (Enterococcus faecium)
Expected taxonomic range: Actinobacteria; Bacillota
Key reactions: glutamate racemase; UDP-N-acetylmuramoyl-L-alanyl-D-glutamate--lysine ligase

Reactions in order:
1. UDP-N-acetyl-α-D-glucosamine + phosphoenolpyruvate => UDP-N-acetyl-α-D-glucosamine-enolpyruvate + phosphate (EC 2.5.1.7; UDPNACETYLGLUCOSAMENOLPYRTRANS-RXN)
   enzyme: UDP-N-acetylglucosamine enolpyruvyl transferase [Mycobacterium tuberculosis], encoded by murA (Rv1315)
   enzyme: UDP-N-acetylglucosamine 1-carboxyvinyltransferase [Staphylococcus aureus], encoded by murZ (SA1926), murA (SA1902); inhibited by fosfomycin
   enzyme: UDP-N-acetylglucosamine 1-carboxyvinyltransferase [Escherichia coli], encoded by murA (b3189); inhibited by fosfomycin (irreversible), bromoacetate (irreversible), UDP-N-acetyl-α-D-muramate (competitive), UDP-N-acetyl-α-D-glucosamine 3'-phosphate; located in cytosol
2. H+ + NADPH + UDP-N-acetyl-α-D-glucosamine-enolpyruvate => NADP+ + UDP-N-acetyl-α-D-muramate (EC 1.3.1.98; UDPNACETYLMURAMATEDEHYDROG-RXN)
   enzyme: UDP-N-acetylenolpyruvoylglucosamine reductase [Escherichia coli], encoded by murB (b3972); cofactors: FAD; activated by K+, ammonium; located in cytosol
   enzyme: UDP-N-acetylenolpyruvoylglucosamine reductase [Staphylococcus aureus], encoded by murB (P61431); cofactors: FAD; located in cytosol
   enzyme: UDP-N-acetylenolpyruvylglucosamine reductase [Mycobacterium tuberculosis], encoded by murB (B5AFK3)
3. L-alanine + UDP-N-acetyl-α-D-muramate + ATP => H+ + UDP-N-acetyl-α-D-muramoyl-L-alanine + phosphate + ADP (EC 6.3.2.8; UDP-NACMUR-ALA-LIG-RXN)
   enzyme: UDP-N-acetylmuramoyl--L-alanine ligase [Staphylococcus aureus], encoded by murC (O31211)
   enzyme: UDP-N-acetylmuramate--L-alanine ligase [Mycobacterium tuberculosis], encoded by murC (Rv2152c)
   enzyme: UDP-N-acetylmuramate—L-alanine ligase [Escherichia coli], encoded by murC (b0091); cofactors: Mn2+, Mg2+; inhibited by 3-chloro-L-alanine, β-fluoro-L-alanine, 3-nitrilo-L-alanine; located in cytosol
4. L-glutamate <=> D-glutamate (EC 5.1.1.3; GLUTRACE-RXN)
   enzyme: glutamate racemase [Staphylococcus haemolyticus], encoded by murI (P52974)
   enzyme: glutamate racemase [Mycobacterium tuberculosis], encoded by murI (Rv1338); inhibited by 3-chloro-D-alanine
   enzyme: glutamate racemase [Escherichia coli], encoded by murI (b3967); activated by UDP-N-acetyl-α-D-muramoyl-L-alanine
5. UDP-N-acetyl-α-D-muramoyl-L-alanine + D-glutamate + ATP => UDP-N-acetyl-α-D-muramoyl-L-alanyl-D-glutamate + phosphate + ADP + H+ (EC 6.3.2.9; UDP-NACMURALA-GLU-LIG-RXN)
   enzyme: UDP-N-acetylmuramoylalanine--D-glutamate ligase [Staphylococcus aureus], encoded by murD (P0A091); activated by Mg2+ (allosteric), Co2+ (allosteric), Mn2+ (allosteric); located in cytosol
   enzyme: UDP-N-acetylmuramoyl-L-alanine—D-glutamate ligase [Escherichia coli], encoded by murD (b0088); cofactors: K+, Mg2+; inhibited by UDP-N-acetyl-α-D-muramoyl-L-alanyl-D-glutamate, dihydrouridine-diphosphate-N-acetylmuramoyl-L-alanyl-D-glutamate, phosphate; located in cytosol
   enzyme: UDP-N-acetylmuramoylalanine--D-glutamate ligase [Mycobacterium tuberculosis], encoded by murD (Rv2155c)
   follows step 3
6. UDP-N-acetyl-α-D-muramoyl-L-alanyl-D-glutamate + L-lysine + ATP => H+ + phosphate + UDP-N-acetyl-α-D-muramoyl-L-alanyl-γ-D-glutamyl-L-lysine + ADP (EC 6.3.2.7; 6.3.2.7-RXN)
   enzyme: UDP-N-acetylmuramoyl-L-alanyl-D-glutamate--L-lysine ligase [Thermotoga maritima], encoded by murE (TM_0237)
   enzyme: UDP-N-acetylmuramoyl-L-alanyl-D-glutamate--lysine ligase [Staphylococcus aureus], encoded by murE (SACOL1023); located in cytosol
7. 2 D-alanine + ATP => H+ + D-alanyl-D-alanine + phosphate + ADP (EC 6.3.2.4; DALADALALIG-RXN)
   enzyme: D-alanine—D-alanine ligase [Escherichia coli], encoded by ddlB (b0092); inhibited by D-cycloserine (competitive), D-cycloserine phosphate, an aminoalkylphosphinate, D-alanyl-D-alanine (noncompetitive); located in cytosol
   enzyme: D-alanine:D-alanine ligase [Staphylococcus aureus], encoded by ddl (SACOL2074); inhibited by D-cycloserine (competitive)
   enzyme: D-alanine--D-alanine ligase [Mycobacterium tuberculosis], encoded by ddl (Rv2981c); activated by K+; inhibited by D-cycloserine (competitive)
   enzyme: D-alanine—D-alanine ligase [Escherichia coli], encoded by ddlA (b0381); inhibited by D-cycloserine (competitive), D-alanyl-D-alanine (noncompetitive), an aminoalkylphosphinate; located in cytosol
8. UDP-N-acetyl-α-D-muramoyl-L-alanyl-γ-D-glutamyl-L-lysine + D-alanyl-D-alanine + ATP => H+ + UDP-N-acetyl-α-D-muramoyl-L-alanyl-γ-D-glutamyl-L-lysyl-D-alanyl-D-alanine + phosphate + ADP (EC 6.3.2.10; 6.3.2.10-RXN)
   enzyme: UDP-N-acetylmuramoyl-tripeptide--D-alanyl-D-alanine ligase [Staphylococcus aureus], encoded by murF (SAOUHSC_02317); located in cytosol
   follows step 6

Genes (11): murA, murZ, murB, murC, murI, murD, murE, ddlB, ddl, ddlA, murF
